Organism: Bos taurus
Type: enzyme
General function: Involved in 2 iron, 2 sulfur cluster binding
Specific function: Regulator of autophagy that contributes to antagonize BECN1-mediated cellular autophagy at the endoplasmic reticulum. Participates in the interaction of BCL2 with BECN1 and is required for BCL2-mediated depression of endoplasmic reticulum Ca(2+) stores during autophagy. Contributes to BIK-initiated autophagy, while it is not involved in BIK-dependent activation of caspases. Involved in life span control, probably via its function as regulator of autophagy (By similarity).

Associated metabolites
Iron

Protein: CDGSH iron sulfur domain-containing protein 2 (gene CISD2, UniProt Q05B71, BMDBP01946)